# Adipiplon (USAN)
KEGG drug D08840

Properties:
- Formula: C18H18FN7
- Exact mass: 351.1608
- Mol weight: 351.38

Efficacy:
- Sedative-hypnotic

Pathways of the targets:
- Neuroactive ligand-receptor interaction (hsa04080)
- GABAergic synapse (hsa04727)

Class:
- Neuropsychiatric agent
- DG01836  Non-benzodiazepine sedative-hypnotics

Classification:
- Drug groups > Neuropsychiatric agent > DG01836  Non-benzodiazepine sedative-hypnotics
- Target-based classification of drugs > Ion channels > Ligand-gated ion channels > GABA (ionotropic) > GABR

Cross-references:
- CAS: 840486-93-3
- PubChem: 96025523
- LigandBox: D08840
